Infantile Sialic Acid Storage Disease
Organism: Homo sapiens
Source: DisGeNet, disease

Members (2):
1. GNE, SLC17A5